Reaction: 2 sucrose (MNXM1104180) = D-glucose (MNXM1364061) + (Fruf)2(Glc)1 (MNXM733781)
Not balanced or not checked.
Compounds:
- sucrose (MNXM1104180; chebi:17992), C12H22O11, charge 0, SMILES OC[C@H]1O[C@@](CO)(O[C@H]2O[C@H](CO)[C@@H](O)[C@H](O)[C@H]2O)[C@@H](O)[C@@H]1O
- D-glucose (MNXM1364061; chebi:4167), C6H12O6, charge 0, SMILES OC[C@H]1OC(O)[C@H](O)[C@@H](O)[C@@H]1O
- (Fruf)2(Glc)1 (MNXM733781; seedM:cpd21648)

The same reaction in each source database:
- ModelSEED: 2 Sucrose = D-Glucose + (Fruf)2(Glc)1

Names: sucrose:sucrose 1F-beta-D-fructosyltransferase

Source identifiers: ModelSEED rxn39614
MetaNetX MNXR183078
